iEcHS_1320: Transport; Inner Membrane
Organism: Escherichia coli HS
6 reactions and 1 gene.

1. S-methylmethionine permease (periplasm) (MMETt2pp)
   H+ [periplasm] + S-Methyl-L-methionine [periplasm] -> H+ [cytosol] + S-Methyl-L-methionine [cytosol]

2. D-allose transport via ABC system (periplasm) (ALLabcpp)
   D-Allose [periplasm] + ATP [cytosol] + H2O [cytosol] -> ADP [cytosol] + D-Allose [cytosol] + H+ [cytosol] + Phosphate [cytosol]

3. Xanthosine transport via proton symport (periplasm) (XTSNt2rpp)
   H+ [periplasm] + Xanthosine [periplasm] <-> H+ [cytosol] + Xanthosine [cytosol]

4. Uridine transport in via proton symport (periplasm) (URIt2pp_copy2)
   H+ [periplasm] + Uridine [periplasm] <-> H+ [cytosol] + Uridine [cytosol]

5. Indole transport via proton symport, irreversible (periplasm) (INDOLEt2pp)
   H+ [cytosol] + Indole [cytosol] -> H+ [periplasm] + Indole [periplasm]
   Genes: acrA [EcHS_A0539]

6. Cytidine transport in via proton symport (periplasm) (CYTDt2pp_copy2)
   Cytidine [periplasm] + H+ [periplasm] <-> Cytidine [cytosol] + H+ [cytosol]